Identification of DEGs relevant to protein processing in the endoplasmic reticulum pathway
Transcriptome Profiling Analysis of Bovine Vaginal Epithelial Cell Response to an Isolated Lactobacillus Strain. Chunyu Niu, et al. mSystems. 2019 Sep-Oct;4(5):e00268-19. PMC6739099, F8

Identification of DEGs relevant to protein processing in the endoplasmic reticulum pathway. Red boxes refer to genes with an associated unigene(s) that was/were upregulated in the BVECs.

Candidate Homo sapiens genes, from OCR of the figure and alias matching: 100187907, PAG1, SVIP, ATF6, ELF2, ATF4, LUM, SEL1L, RBX1, CUL1
